MNXR118016: RXN-13313.c

Reaction: 3 H(+) (MNXM1) + 1-(9Z-octadecenoyl)-2-hexadecanoyl-sn-glycero-3-phospho-(1'-sn-glycerol) (MNXM73875) + phosphate (MNXM9) = 1-oleoyl-2-hexadecanoyl-sn-glycero-3-phospho-(1'-sn-glycerol-3'-phosphate) (MNXM74779) + H2O (WATER)
Mass and charge balanced.
Compounds:
- H(+) (MNXM1; mnx:PROTON), H, charge 1, SMILES [H+]
- 1-(9Z-octadecenoyl)-2-hexadecanoyl-sn-glycero-3-phospho-(1'-sn-glycerol) (MNXM73875; chebi:72832), C40H76O10P, charge -1, SMILES CCCCCCCC/C=C\CCCCCCCC(=O)OC[C@H](COP(=O)([O-])OC[C@@H](O)CO)OC(=O)CCCCCCCCCCCCCCC
- phosphate (MNXM9; chebi:43474), HO4P, charge -2, SMILES [H]OP(=O)([O-])[O-]
- 1-oleoyl-2-hexadecanoyl-sn-glycero-3-phospho-(1'-sn-glycerol-3'-phosphate) (MNXM74779; chebi:136816), C40H78O13P2, charge 0, SMILES CCCCCCCC/C=C\CCCCCCCC(=O)OC[C@H](COP(=O)(O)OC[C@@H](O)COP(=O)(O)O)OC(=O)CCCCCCCCCCCCCCC
- H2O (WATER; mnx:WATER), H2O, charge 0, SMILES [H]O[H]
EC numbers: 3.1.3.27 (phosphatidylglycerophosphatase)

The same reaction in each source database:
- MetaCyc RXN-13313: phosphatidylglycerolphosphate (1-oleoyl, 2-palmitoyl) + H2O => 1-oleoyl-2-palmitoyl-phosphatidylglycerol + phosphate
- ModelSEED rxn20527 (RXN-13313.c; PGP phosphatase; phosphatidylglycerol phosphatase; phosphatidylglycerol phosphate phosphatase; phosphatidylglycerophosphatase; phosphatidylglycerophosphate phosphohydrolase): H2O + phosphatidylglycerophosphate (1-18:1(9Z), 2-16:1) = Phosphate + 1-18:1-2-16:0-phosphatidylglycerol
- ModelSEED rxn36941 (phosphatidylglycerol phosphatase; PGP phosphatase; PGPPHOSPHA-RXN.e.metaexp.CPD-2183_CPDQT-520; phosphatidylglycerol phosphate phosphatase; phosphatidylglycerophosphatase; phosphatidylglycerophosphate phosphohydrolase): H2O + phosphatidylglycerophosphate (1-18:1(9Z), 2-16:1) = Phosphate + 1-18:1-2-16:0-phosphatidylglycerol
- ModelSEED rxn36945 (phosphatidylglycerol phosphatase; PGP phosphatase; PGPPHOSPHA-RXN.m.metaexp.CPD-2183_CPDQT-520; phosphatidylglycerol phosphate phosphatase; phosphatidylglycerophosphatase; phosphatidylglycerophosphate phosphohydrolase): H2O + phosphatidylglycerophosphate (1-18:1(9Z), 2-16:1) = Phosphate + 1-18:1-2-16:0-phosphatidylglycerol
- ModelSEED rxn36949 (phosphatidylglycerol phosphatase; PGP phosphatase; PGPPHOSPHA-RXN.p.metaexp.CPD-2183_CPDQT-520; phosphatidylglycerol phosphate phosphatase; phosphatidylglycerophosphatase; phosphatidylglycerophosphate phosphohydrolase): H2O + phosphatidylglycerophosphate (1-18:1(9Z), 2-16:1) = Phosphate + 1-18:1-2-16:0-phosphatidylglycerol
